Pathway figure: Schema of the interaction between trophoblasts and macrophages at the maternal‐foetal interface
Paper: M2 macrophage‐derived G‐CSF promotes trophoblasts EMT, invasion and migration via activating PI3K/Akt/Erk1/2 pathway to mediate normal pregnancy. Jinli Ding, et al. J Cell Mol Med. 2021 Feb;25(4):2136-2147. PMC7882967, FIGURE 5
Candidate Homo sapiens genes, from OCR of the figure and alias matching: CSF3, PIK3CA, PIK3CG, PIK3R3, PIK3R4, PIK3CB, PIK3CD, PIK3R5, PIK3R6, MAPK3, MAPK1, CSF3R

Caption: Schema of the interaction between trophoblasts and macrophages at the maternal‐foetal interface. Our study illustrated G‐CSF, secreted by trophoblast‐educated M2 macrophages, binds to the G‐CSF receptor (G‐CSFR) on trophoblasts surface to phosphorylate PI3K/Akt/Erk1/2 signalling pathways, which facilitates the EMT programme to enhance the migration and invasion of trophoblasts, thereby participating in regulating the establishment and maintenance of normal pregnancy
